Reaction: (S)-2-amino-6-oxohexanoate = H(+) + L-1-piperideine-6-carboxylate + H2O
Mass and charge balanced.

The same reaction in each source database:
- BiGG: L 2 Aminoadipate 6 semialdehyde C6H11NO3 = H+ + H2O H2O + 2,3,4,5-Tetrahydropyridine-2-carboxylate
- KEGG: (S)-2,3,4,5-Tetrahydropyridine-2-carboxylate + H2O <=> L-2-Aminoadipate 6-semialdehyde
- MetaCyc: (S)-2-amino-6-oxohexanoate <=> 1-piperideine 6-carboxylate + H2O + H+
- Rhea: (S)-2-amino-6-oxohexanoate = L-1-piperideine-6-carboxylate + H2O + H(+)
- ModelSEED: H2O + H+ + delta1-Piperideine-6-L-carboxylate = 2-Aminoadipate 6-semialdehyde
- ModelSEED: H2O + H+ + delta1-Piperideine-6-L-carboxylate = Allysine
- VMH: L-allysine => h + Water + 1-piperideine-6-carboxylate
- VMH: Water + h + 1-piperideine-6-carboxylate => L-allysine

Names: AAPSAS; (S)-2-amino-6-oxohexanoate hydro-lyase (spontaneous); (S)-2-Amino-6-oxohexanoate hydro-lyase (spontaneous); 2-Aminoadipate 6-semialdehyde; R02317; L-aminoadipate-semialdehyde dehydrogenase; lysine 6-dehydrogenase
EC numbers: 1.2.1.31 (L-aminoadipate-semialdehyde dehydrogenase); 1.4.1.18 (lysine 6-dehydrogenase)
Source identifiers: BiGG AADSACYCL, KEGG R02317, MetaCyc RXN-8173, Rhea 25121, ModelSEED rxn01664, ModelSEED rxn39334, VMH AADSACYCL, VMH RE1254C
MetaNetX MNXR147607
